Itpr3 (MGI:MGI:96624)
GO-CAM causal activity model. Organism: Mus musculus.

Annotated activities:
- Itpr3 has inositol 1,4,5-trisphosphate-gated calcium channel activity [direct assay: PMID 17327232]
- Itpr3 acts causally upstream of or within sensory perception of sweet taste [mutant phenotype: PMID 17925404]
- Itpr3 acts causally upstream of or within sensory perception of umami taste [mutant phenotype: PMID 17925404]
- Itpr3 acts causally upstream of or within calcium ion transport [direct assay: PMID 15890645]
- Itpr3 acts causally upstream of or within sensory perception of bitter taste [mutant phenotype: PMID 17925404]
- Itpr3 acts causally upstream of or within memory [mutant phenotype: PMID 18417102]
- Itpr3 acts causally upstream of or within long-term synaptic potentiation [mutant phenotype: PMID 18417102]
- Itpr3 has phosphatidylinositol binding [direct assay: PMID 17327232]
- Itpr3 has protein binding; input Itgb4 [physical interaction: PMID 29315582]
- Itpr3 has protein binding; input Atp2b1 [physical interaction: PMID 16352659]
Other statements:
- Itpr3 (located in cytoplasm) [direct assay: PMID 16014380]
- Itpr3 (located in nucleolus) [direct assay: PMID 16014380]
- Itpr3 (located in nucleoplasm) [direct assay: PMID 16014380]
- Itpr3 (located in nucleus) [direct assay: PMID 16014380]
- Itpr3 (part of signaling receptor complex) [sequence orthology: PMID 23382219]